hsa-miR-28-5p
Homo sapiens, miRTarBase

Content: experimentally tested microRNA to target interactions; genes are those of the organism named

Repressed targets with strong evidence (20):
- OTUB1 (OTU deubiquitinase, ubiquitin aldehyde binding 1): Luciferase reporter assay; PMID 20445018
- FOXO1 (forkhead box O1): Luciferase reporter assay, Western blotting, qRT-PCR (site AUUCUUACAUUCAAGCUCCUA); PMID 31934134
- STK4 (serine/threonine kinase 4): Luciferase reporter assay (site GCCUCUAAAGAUUGCAGCUCCUU); PMID 37081781
- YWHAZ (tyrosine 3-monooxygenase/tryptophan 5-monooxygenase activation protein zeta): Luciferase reporter assay, Western blotting, qRT-PCR (site UAGAAUGUAAGCUCCU); PMID 35027933
- IGF1 (insulin like growth factor 1): Luciferase reporter assay, qRT-PCR, Western blot (site 5'AAUAGCCGAAUUUUGCUGUU3', 5'AAUAGGCCAUUUUUUCGGAAU3'); PMID 26160280
- PCNA (proliferating cell nuclear antigen): Immunohistochemistry (IHC), Luciferase reporter assay, qRT-PCR, Western blotting; PMID 33624782
- E2F6 (E2F transcription factor 6): Luciferase reporter assay; PMID 20445018
- CDKN1A (cyclin dependent kinase inhibitor 1A): qRT-PCR, Luciferase reporter assay, Western blot; PMID 20190813
- MPL (MPL proto-oncogene, thrombopoietin receptor): Luciferase reporter assay, qRT-PCR, Western blot (site GCUACUAGAUUGUGAGCUCCUU, CUCAUUCACUAAGCUCCUC); PMID 20445018
- BAG1 (BAG cochaperone 1): Luciferase reporter assay, QRTPCR, Western blot (site GUGAUUUUGAGUAAAGCUCCUA); PMID 24843176
- TP53 (tumor protein p53): Luciferase reporter assay; PMID 24681953
- MAD2L1 (mitotic arrest deficient 2 like 1): Luciferase reporter assay, QRTPCR, Western blot (site 5AAAUAUUGCUGUAUAGCUCCUU); PMID 24843176
- N4BP1 (NEDD4 binding protein 1): Luciferase reporter assay; PMID 20445018
- TEX261 (testis expressed 261): Luciferase reporter assay; PMID 20445018
- STAT5B (signal transducer and activator of transcription 5B): Luciferase reporter assay; PMID 24681953
- IL34 (interleukin 34): ELISA, Immunohistochemistry, Luciferase reporter assay, Next Generation Sequencing (NGS), qRT-PCR; PMID 26754294
- RAP1B (RAP1B, member of RAS oncogene family): Luciferase reporter assay, QRTPCR, Western blot (site AAGAAAGUCCAAAGAGCUCCUA); Immunohistochemistry, Luciferase reporter assay, qRT-PCR, Western blot (site AGCUCCU); PMID 24843176, 27729617
- LINC00265 (long independently transcribed non-coding RNA 265): Immunohistochemistry (IHC), Luciferase reporter assay, qRT-PCR, Western blotting (site ccuccccaguccaaAGCUCCUg); PMID 33624782
- SREBF2 (sterol regulatory element binding transcription factor 2): CLASH, luciferasereporterassay, westernblotting, qrt-pcr; PMID 32028704
- MAPK1 (mitogen-activated protein kinase 1): Luciferase reporter assay; PMID 20445018

Weak evidence from CLASH, PMID 23622248 (23):
- SNX1 (sorting nexin 1)
- GEMIN4 (gem nuclear organelle associated protein 4)
- CNN3 (calponin 3)
- ZBTB47 (zinc finger and BTB domain containing 47)
- KLHL12 (kelch like family member 12)
- SMYD1 (SET and MYND domain containing 1)
- CENPV (centromere protein V)
- CD276 (CD276 molecule)
- TULP4 (TUB like protein 4)
- CS (citrate synthase)
- ZCCHC3 (zinc finger CCHC-type containing 3)
- UNG (uracil DNA glycosylase)
- TLK1 (tousled like kinase 1)
- TPM4 (tropomyosin 4)
- TUFM (Tu translation elongation factor, mitochondrial)
- RAB36 (RAB36, member RAS oncogene family)
- ZNF106 (zinc finger protein 106)
- AAAS (aladin WD repeat nucleoporin)
- IMPDH1 (inosine monophosphate dehydrogenase 1)
- SETD7 (SET domain containing 7, histone lysine methyltransferase)
- SIK1 (salt inducible kinase 1)
- NRN1 (neuritin 1)
- DENND4B (DENN domain containing 4B)

Weak evidence from HITS-CLIP, PMID 19536157 (3):
- PIANP (PILR alpha associated neural protein)
- SRD5A1 (steroid 5 alpha-reductase 1)
- CMC4 (C-X9-C motif containing 4)

Weak evidence from HITS-CLIP, PMID 23313552 (2):
CRTC3, ZFP91

Weak evidence from HITS-CLIP, PMID 23824327 (2):
- CRISPLD2 (cysteine rich secretory protein LCCL domain containing 2)
- TEAD3 (TEA domain transcription factor 3)

Weak evidence from HITS-CLIP, PMID 28735896 (3):
NUDCD3, ZNF14, MYH15

Weak evidence from PAR-CLIP, PMID 20371350 (4):
- CCDC6 (coiled-coil domain containing 6)
- FOXJ3 (forkhead box J3)
- MORF4L1 (mortality factor 4 like 1)
- PRSS16 (serine protease 16)

Weak evidence from PAR-CLIP, PMID 21572407 (3):
- TMEM167A (transmembrane protein 167A)
- YIPF6 (Yip1 domain family member 6)
- HNRNPC (heterogeneous nuclear ribonucleoprotein C)

Weak evidence from PAR-CLIP, PMID 22012620 (3):
- EDA2R (ectodysplasin A2 receptor)
- MSI2 (musashi RNA binding protein 2)
- UMPS (uridine monophosphate synthetase)

Weak evidence from PAR-CLIP, PMID 22100165 (9):
CCND3, CTIF, DDTL, FAM168A, KLF7, KLHL11, PCYOX1, ARK2C, DRAXIN

Weak evidence from PAR-CLIP, PMID 23446348 (5):
- ARHGAP42 (Rho GTPase activating protein 42)
- IER3 (immediate early response 3)
- NRF1 (nuclear respiratory factor 1)
- PRDM2 (PR/SET domain 2)
- USP9X (ubiquitin specific peptidase 9 X-linked)

Weak evidence from PAR-CLIP, PMID 23592263 (10):
- SLC7A5 (solute carrier family 7 member 5)
- NKIRAS2 (NFKB inhibitor interacting Ras like 2)
- IQSEC2 (IQ motif and Sec7 domain ArfGEF 2)
- TUBB2A (tubulin beta 2A class IIa)
- PAQR5 (progestin and adipoQ receptor family member 5)
- TSC22D1 (TSC22 domain family member 1)
- VPS37B (VPS37B subunit of ESCRT-I)
- THRA (thyroid hormone receptor alpha)
- G3BP1 (G3BP stress granule assembly factor 1)
- PRECSIT (p53 regulated carcinoma associated Stat3 activating long intergenic non-protein coding transcript)

Weak evidence from PAR-CLIP, PMID 24398324 (2):
SEMA4C, TMED4

Weak evidence from PAR-CLIP, PMID 26701625 (15):
- PRRC2B (proline rich coiled-coil 2B)
- NFIC (nuclear factor I C)
- NOS1AP (nitric oxide synthase 1 adaptor protein)
- R3HDM4 (R3H domain containing 4)
- ATG9A (autophagy related 9A)
- CHERP (calcium homeostasis endoplasmic reticulum protein)
- TUBB4A (tubulin beta 4A class IVa)
- SRF (serum response factor)
- AHDC1 (AT-hook DNA binding motif containing 1)
- RETREG2 (reticulophagy regulator family member 2)
- PTPRJ (protein tyrosine phosphatase receptor type J)
- CASTOR2 (cytosolic arginine sensor for mTORC1 subunit 2)
- PLEKHG5 (pleckstrin homology and RhoGEF domain containing G5)
- MAP2K3 (mitogen-activated protein kinase kinase 3)
- KCNH2 (potassium voltage-gated channel subfamily H member 2)

Weak evidence from PAR-CLIP, PMID 27292025 (6):
- CXCL5 (C-X-C motif chemokine ligand 5)
- FKBP5 (FKBP prolyl isomerase 5)
- GTF3C4 (general transcription factor IIIC subunit 4)
- HMX3 (H6 family homeobox 3)
- KPNA4 (karyopherin subunit alpha 4)
- NOP53 (NOP53 ribosome biogenesis factor)
